Relations of Homo sapiens LRP12 in Comparative Toxicogenomics Database, through Pathway Commons
Pathway Commons computed the links between genes from records about chemicals. Many just mean that two genes share a chemical or a treatment in the cited papers.

LRP12 has its expression controlled by NOG [PMID 27188386]; TGFB1 [PMID 30165855].
LRP12 is affected by 1-Hydroxypyrene [PMID 21854004]; 17beta-estradiol [PMID 30165855, 31614463]; CGP 52608 [PMID 28238834]; Delta(9)-tetrahydrocannabinol [PMID 29691375, 30283037]; FR900359 [PMID 37730182]; acrolein [PMID 32845096]; aflatoxin B1 [PMID 20106945, 27153756]; cadmium atom [PMID 35301059]; cinnamaldehyde [PMID 19524605]; cisplatin [PMID 27594783]; copper(II) sulfate [PMID 19549813]; cyclosporin A [PMID 20106945]; disodium selenite [PMID 18175754]; dorsomorphin [PMID 27188386]; doxorubicin [PMID 29803840]; entinostat [PMID 27188386]; methylmercury chloride [PMID 28001369]; nickel sulfate [PMID 22714537]; ozone [PMID 32845096]; panobinostat [PMID 26272509, 27188386]; paracetamol [PMID 29067470, 33387578]; potassium chromate [PMID 22714537]; sulforaphane [PMID 26833863]; sunitinib [PMID 31533062]; torcetrapib [PMID 23228038].
LRP12 is affected by trichostatin A [PMID 24935251, 26272509, 27188386]; urethane [PMID 28818685]; valproic acid [PMID 24935251, 29154799].
LRP12 is in a complex with RORA.